Organisms with evidence: Staphylococcus aureus, Bacillus subtilis subsp. subtilis str. 168, Bacillus spizizenii str. W23, Escherichia coli str. K-12 substr. MG1655, Streptococcus pneumoniae, Streptomyces sp. XZQH13, Escherichia coli
Source: MetaCyc
The source copy stores no step order; order and directions below are inferred from shared metabolites.

Reaction steps:
1. sn-glycerol 3-phosphate + CTP + H+ => CDP-glycerol + diphosphate (EC 2.7.7.39)
   enzyme: glycerol-3-phosphate cytidylyltransferase [Staphylococcus aureus], encoded by tarD (Q57197)
   enzyme: glycerol-3-phosphate cytidylyltransferase, gene not recorded
   enzyme: glycerol-3-phosphate cytidylyltransferase [Bacillus subtilis], encoded by tagD (BSU35740); activated by Co2+ (allosteric), Mg2+ (allosteric), Fe2+ (allosteric), Mn2+ (allosteric); inhibited by Cd2+, Zn2+, Cu2+, Sn2+, Hg2+; located in cytosol
   enzyme: glycerol-3-phosphate cytidylyltransferase [Bacillus subtilis], encoded by tarD
2. ManNAc-GlcNAc-PP-undecaprenol + CDP-glycerol => H+ + Gro-P-ManNAc-GlcNAc-PP-undecaprenol + CMP (EC 2.7.8.44)
   enzyme: teichoic acid glycerol-phosphate primase [Bacillus subtilis], encoded by tagB (BSU35760); located in plasma membrane (sensu Gram-positive Bacteria)
   enzyme: teichoic acid glycerol-phosphate primase [Bacillus subtilis], encoded by tarB (BSUW23_17560)
   enzyme: teichoic acid glycerol-phosphate primase [Staphylococcus aureus], encoded by tarB (SAOUHSC_00643)
   follows step 15
3. Gro-P-ManNAc-GlcNAc-PP-undecaprenol + CDP-glycerol => Gro-P-Gro-P-ManNAc-GlcNAc-PP-undecaprenol + CMP + H+ (EC 2.7.8.45)
   enzyme: teichoic acid glycerol-phosphate transferase [Staphylococcus aureus], encoded by tarF (SAOUHSC_00223)
   follows step 1
4. CDP-ribitol + Gro-P-Gro-P-ManNAc-GlcNAc-PP-undecaprenol => CMP + Rib-ol-P-Gro-P-Gro-P-ManNAc-GlcNAc-PP-undecaprenol + H+ (EC 2.7.8.14)
   enzyme: teichoic acid ribitol-phosphate primase [Staphylococcus aureus], encoded by tarL (SAOUHSC_00227)
5. CDP-ribitol + Rib-ol-P-Gro-P-Gro-P-ManNAc-GlcNAc-PP-undecaprenol => CMP + (Rib-ol-P)n-(Rib-ol)-P-Gro-P-Gro-P-ManNAc-GlcNAc-PP-undecaprenol + H+ (EC 2.7.8.14)
   enzyme: teichoic acid ribitol-phosphate polymerase [Staphylococcus aureus], encoded by tarL (SAOUHSC_00227)
6. UDP-N-acetyl-α-D-mannosamine <=> UDP-N-acetyl-α-D-glucosamine (EC 5.1.3.14)
   enzyme: UDP-N-acetylglucosamine 2-epimerase [Bacillus subtilis], encoded by mnaA (B7ZDM2)
   enzyme: UDP-N-acetyl glucosamine 2-epimerase [Staphylococcus aureus], encoded by mnaA (Q9REV4); inhibited by a tunicamycin
   enzyme: UDP-N-acetylglucosamine 2-epimerase [Escherichia coli], encoded by wecB (b3786); activated by UDP-N-acetyl-α-D-glucosamine; located in cytosol
   enzyme: UDP-N-acetylglucosamine 2-epimerase [Bacillus subtilis], encoded by mnaA (BSU35660); located in cytosol
7. UDP-N-acetyl-α-D-glucosamine + (Rib-ol-P)n-(Rib-ol)-P-Gro-P-Gro-P-ManNAc-GlcNAc-PP-undecaprenol => (Rib-ol-P)n-[2-(αGlcNac)-Rib-ol-P]-Gro-P-Gro-P-ManNAc-GlcNAc-PP-undecaprenol + UDP + H+ (EC 2.4.1.70)
   enzyme: poly(ribitol phosphate) teichoic acid α-O-GlcNAc transferase [Staphylococcus aureus], encoded by tarM (A0A0D6HUA0)
   follows step 5
8. UDP-N-acetyl-α-D-glucosamine + (Rib-ol-P)n-[2-(αGlcNac)-Rib-ol-P]-Gro-P-Gro-P-ManNAc-GlcNAc-PP-undecaprenol => [2-(βGlcNac)-Rib-ol-P]n-[2-(αGlcNac)-Rib-ol-P]-Gro-P-Gro-P-ManNAc-GlcNAc-PP-undecaprenol + UDP + H+ (EC 2.4.1.355)
   enzyme: poly(ribitol phosphate) teichoic acid β-O-GlcNAc transferase [Staphylococcus aureus], encoded by tarS (A0A181F8T0)
   follows step 6
9. [2-(βGlcNac)-Rib-ol-P]n-[2-(αGlcNac)-Rib-ol-P]-Gro-P-Gro-P-ManNAc-GlcNAc-PP-undecaprenol + ATP + H2O => [2-(βGlcNac)-Rib-ol-P]n-[2-(αGlcNac)-Rib-ol-P]-Gro-P-Gro-P-ManNAc-GlcNAc-PP-undecaprenol [out] + ADP + phosphate + H+ (EC 7.5.2.4)
   enzyme: teichoic acid transporter, gene not recorded
10. ATP + D-alanine + a holo [D-alanyl carrier protein] => a D-alanyl-[D-alanyl carrier protein] + AMP + diphosphate (EC 6.2.1.54)
   enzyme: D-alanine--[D-alanyl carrier protein] ligase [Streptococcus pneumoniae], encoded by dltA (spr1982)
   enzyme: D-alanine--[D-alanyl carrier protein] ligase [Staphylococcus aureus], encoded by dltA (SAOUHSC_00869)
   enzyme: D-alanine--[D-alanyl carrier protein] ligase [Streptomyces sp. XZQH13], encoded by astC (A0A023J9T3)
   enzyme: D-alanine--[D-alanyl carrier protein] ligase [Bacillus subtilis], encoded by dltA (BSU38500); located in cytosol
   enzyme: D-alanine--[D-alanine carrier protein] ligase [Bacillus subtilis], encoded by dltA (E0TWR6)
   follows step 11
11. a D-alanyl-[D-alanyl carrier protein] + an L-1-phosphatidyl-sn-glycerol [out] => 2-O-D-alanyl-1-O-phosphatidylglycerol [out] + a holo [D-alanyl carrier protein] (EC 2.3.2.M5)
   enzyme: D-alanine carrier protein:PG D-alanyltransferase [Bacillus subtilis], encoded by dltD (E0TWR9), dltD (BSU38530)
   enzyme: D-alanine carrier protein:PG D-alanyltransferase [Streptococcus pneumoniae], encoded by dltD (Q8DN13)
   enzyme: D-alanine carrier protein:PG D-alanyltransferase [Staphylococcus aureus], encoded by dltD (SAOUHSC_00872)
   follows step 12
12. 2-O-D-alanyl-1-O-phosphatidylglycerol + [2-(βGlcNac)-Rib-ol-P]n-[2-(αGlcNac)-Rib-ol-P]-Gro-P-Gro-P-ManNAc-GlcNAc-PP-undecaprenol => an L-1-phosphatidyl-sn-glycerol + polyisoprenyl-poly(ribitol phosphate) teichoic acid (S. aureus) (EC 2.3.1.M32)
   enzyme: PG:wall teichoic acid D-alanyltransferase [Staphylococcus aureus], encoded by dltB (Q2FZW5)
   follows step 8, 9
13. polyisoprenyl-poly(ribitol phosphate) teichoic acid (S. aureus) + ditrans,octacis-undecaprenyldiphospho-N-acetyl-(N-acetylglucosaminyl)muramoyl-L-alanyl-γ-D-isoglutaminyl-L-lysyl-(glycyl)5-D-alanyl-D-alanine + H2O => [(4-D-Ala)-(2-GlcNAc)-Rib-ol-P]n-Gro-P-Gro-P-β-D-ManNAc-(1→4)-α-D-GlcNAc-P-peptidoglycan + di-trans,octa-cis-undecaprenyl phosphate + di-trans,octa-cis-undecaprenyl diphosphate + 2 H+ (EC 2.7.8.M1)
   enzyme: polyisoprenyl-teichoic acid--peptidoglycan teichoic acid transferase [Staphylococcus aureus], encoded by msrR (SA1195), SA2103 (A0A0H3JNL8), SA0908 (A0A0H3JTR6); cofactors: Mg2+
14. UDP-N-acetyl-α-D-glucosamine + di-trans,octa-cis-undecaprenyl phosphate => N-acetyl-α-D-glucosaminyldiphospho-ditrans,octacis-undecaprenol + UMP (EC 2.7.8.33)
   enzyme: UDP-N-acetylglucosamine—undecaprenyl-phosphate N-acetylglucosaminephosphotransferase [Bacillus subtilis], encoded by tagO (BSU35530); inhibited by a tunicamycin; located in plasma membrane (sensu Gram-positive Bacteria)
   enzyme: UDP-N-acetylglucosamine—undecaprenyl-phosphate N-acetylglucosaminephosphotransferase [Escherichia coli], encoded by rfe (b3784); cofactors: Mg2+; activated by CHAPS; inhibited by a tunicamycin; located in inner membrane (sensu Gram-negative Bacteria), cell wall (sensu Gram-negative Bacteria)
   enzyme: UDP-N-acetylglucosamine—undecaprenyl-phosphate N-acetylglucosaminephosphotransferase [Staphylococcus aureus], encoded by tarO (X5EH87); inhibited by a tunicamycin
   enzyme: undecaprenyl-phosphate N-acetylglucosaminyl 1-phosphate transferase [Bacillus subtilis], encoded by tarO (Q3V4K4); inhibited by a tunicamycin
   enzyme: UDP-N-acetylglucosamine—undecaprenyl-phosphate N-acetylglucosaminephosphotransferase, gene not recorded
   enzyme: UDP-N-acetylglucosamine-undecaprenyl-phosphate N-acetylglucosaminephosphotransferase [Escherichia coli], encoded by wecA
   follows step 6
15. UDP-N-acetyl-α-D-mannosamine + N-acetyl-α-D-glucosaminyldiphospho-ditrans,octacis-undecaprenol => ManNAc-GlcNAc-PP-undecaprenol + UDP + H+ (EC 2.4.1.187)
   enzyme: N-acetylglucosaminyldiphosphoundecaprenol N-acetyl-β-D-mannosaminyltransferase [Staphylococcus aureus], encoded by tarA (SAOUHSC_00640)
   enzyme: UDP-N-acetylmannosamine transferase [Bacillus subtilis], encoded by tagA (BSU35750); located in cell wall (sensu Gram-positive Bacteria), extracellular space
   enzyme: N-acetylglucosaminyldiphosphoundecaprenol N-acetyl-β-D-mannosaminyltransferase [Bacillus subtilis], encoded by tarA (BSUW23_17555)

Genes (23): tarD, tagD, tagB, tarB, tarF, tarL, mnaA, wecB, tarM, tarS, dltA, astC, dltD, dltB, msrR, SA2103, SA0908, tagO, rfe, tarO, wecA, tarA, tagA

This is the pathway poly(ribitol phosphate) wall teichoic acid biosynthesis II (S. aureus)

Identifier: PWY-7816
Synonyms: ribitol teichoic acid biosynthesis
Pathway class: Teichoic Acid Biosynthesis
Expected taxonomic range: Bacillota
Key reactions: poly(ribitol phosphate) teichoic acid alpha-O-GlcNAc transferase; poly(ribitol phosphate) teichoic acid beta-O-GlcNAc transferase
